EC 3.2.1.7: inulinase (BRENDA) (part 2 of 4)
Reaction: Endohydrolysis of (2->1)-beta-D-fructosidic linkages in inulin

Protein in Talaromyces purpureogenus: studied in [Onodera 1988]; O00056 [Chi 2009]; O00056 (i.e. Penicillium purpureogenum) [Afriat-Jurnou 2018, Chikkerur 2018]
Natural substrates and products in Talaromyces purpureogenus: endo-inulinase hydrolyzes inulin to short chain fructooligosaccharides (FOS) [Chikkerur 2018]
Substrates and products in Talaromyces purpureogenus: (fructosylsucrose)4 + H2O -> ? [Onodera 1988]; (fructosylsucrose)5 + H2O -> ? [Onodera 1988]; (fructosylsucrose)6 + H2O -> ? [Onodera 1988]; (fructosylsucrose)7 + H2O -> ? [Onodera 1988]; (fructosylsucrose)9 + H2O -> ? [Onodera 1988]; 1-kestose + H2O -> ? [Onodera 1988]; fructooligosaccharide + H2O -> ? ((fructosylsucrose)4 to (fructosylsucrose)9) [Onodera 1988]; inulin + H2O -> oligofructosides (product: the major products are trisaccharides, tetrasaccharides, pentasaccharides and hexasaccharides) [Onodera 1988]; no activity with sucrose [Onodera 1988]; nystose + H2O -> ? [Onodera 1988]; inulin + H2O -> ? [Afriat-Jurnou 2018]; the enzyme targets the internal beta-2,1 fructofuranosidic linkages of inulin to yield both GFn and Fm molecules (G for glucose, F for fructose, n and m indicate the number of fructose moieties) [Afriat-Jurnou 2018]
Metals and ions in Talaromyces purpureogenus: Ca2+ (activates the wild-type enzyme 16% at 1 mM) [Afriat-Jurnou 2018]; Mg2+ (activates the wild-type enzyme 32% at 1 mM) [Afriat-Jurnou 2018]; no effect by 1 mM K+ on enzyme activity [Afriat-Jurnou 2018]
Activators (+) in Talaromyces purpureogenus: no effect by 1 mM DTT on wild-type enzyme activity [Afriat-Jurnou 2018]; SDS (activates the wild-type enzyme by 62% at 0.1% v/v) [Afriat-Jurnou 2018]; Triton X-100 (activates the wild-type enzyme by 33% at 0.1% v/v) [Afriat-Jurnou 2018]
Inhibitors (-) in Talaromyces purpureogenus: Al3+ (64% inhibition of wild-type enzyme at 1 mM) [Afriat-Jurnou 2018]; Cu2+ (50% inhibition of wild-type enzyme at 1 mM) [Afriat-Jurnou 2018]; EDTA (68% inhibition of wild-type enzyme at 1 mM) [Afriat-Jurnou 2018]; no effect by 1 mM DTT on enzyme activity [Afriat-Jurnou 2018]; Ni2+ (14% inhibition of wild-type enzyme at 1 mM) [Afriat-Jurnou 2018]; Zn2+ (34% inhibition of wild-type enzyme at 1 mM) [Afriat-Jurnou 2018]
KM in Talaromyces purpureogenus: 0.21 mM for inulin (DP = 35) [Onodera 1988]; 0.24 mM for (fructosylsucrose)9 [Onodera 1988]; 0.33 mM for (fructosylsucrose)7 [Onodera 1988]; 0.85 mM for (fructosylsucrose)6 [Onodera 1988]; 2.8 mM for (fructosylsucrose)4 [Onodera 1988]; 3.8 mM for (fructosylsucrose)5 [Onodera 1988]; 8.4 mM for 1-kestose [Onodera 1988]; 16 mM for nystose [Onodera 1988]; 0.21 mM for inulin (pH 5.4, 55°C, recombinant untagged wild-type enzyme) [Afriat-Jurnou 2018]; 0.78 mM for inulin (pH 5.4, 55°C, recombinant MBP-tagged wild-type enzyme) [Afriat-Jurnou 2018]; 2.4 mM for inulin (pH 5.4, 55°C, recombinant MBP-tagged mutant Y128H/E344K/T504M enzyme) [Afriat-Jurnou 2018]; 2.82 mM for inulin (pH 5.4, 55°C, recombinant MBP-tagged mutant Y128H enzyme) [Afriat-Jurnou 2018]; 3.12 mM for inulin (pH 5.4, 55°C, recombinant MBP-tagged mutant Y128H/A316T/E344K/T504M enzyme) [Afriat-Jurnou 2018]
kcat in Talaromyces purpureogenus: 120 s-1 for inulin (pH 5.4, 55°C, recombinant untagged wild-type enzyme) [Afriat-Jurnou 2018]; 685 s-1 for inulin (pH 5.4, 55°C, recombinant MBP-tagged mutant Y128H/A316T/E344K/T504M enzyme) [Afriat-Jurnou 2018]; 792 s-1 for inulin (pH 5.4, 55°C, recombinant MBP-tagged mutant Y128H/E344K/T504M enzyme) [Afriat-Jurnou 2018]; 850 s-1 for inulin (pH 5.4, 55°C, recombinant MBP-tagged wild-type enzyme) [Afriat-Jurnou 2018]; 1797 s-1 for inulin (pH 5.4, 55°C, recombinant MBP-tagged mutant Y128H enzyme) [Afriat-Jurnou 2018]
kcat/KM in Talaromyces purpureogenus: 219.55 mM-1 s-1 for inulin (pH 5.4, 55°C, recombinant MBP-tagged mutant Y128H/A316T/E344K/T504M enzyme) [Afriat-Jurnou 2018]; 330 mM-1 s-1 for inulin (pH 5.4, 55°C, recombinant MBP-tagged mutant Y128H/E344K/T504M enzyme) [Afriat-Jurnou 2018]; 571.43 mM-1 s-1 for inulin (pH 5.4, 55°C, recombinant untagged wild-type enzyme) [Afriat-Jurnou 2018]; 637.23 mM-1 s-1 for inulin (pH 5.4, 55°C, recombinant MBP-tagged mutant Y128H enzyme) [Afriat-Jurnou 2018]; 1089.74 mM-1 s-1 for inulin (pH 5.4, 55°C, recombinant MBP-tagged wild-type enzyme) [Afriat-Jurnou 2018]
Function in Talaromyces purpureogenus: enzyme structure homology modeling using the structure of endoinulinase from Aspergillus ficcum (PDB ID 3RWK) as template [Afriat-Jurnou 2018]; physiological function (inulinases are fructofuranosyl hydrolases that target the beta-2,1 linkage of inulin and hydrolyze it into fructose, glucose and inulooligosaccharides (IOS), IOS are functioning as dietary fibers) [Afriat-Jurnou 2018]; evolution (the enzyme belongs to the glycoside hydrolase family 32, GH32) [Chikkerur 2018]; in silico evaluation and identification of fungi capable of producing endo-inulinase enzyme, overview. The enzyme endo-inulinase hydrolyzes inulin to short chain fructooligosaccharides (FOS). Molecular docking, and molecular dynamic simulation analyses, structure homology modeling [Chikkerur 2018]
Source tissue in Talaromyces purpureogenus: culture medium [Onodera 1988]
Variants in Talaromyces purpureogenus: directed evolution yields variants showing up to 5fold improvements in soluble enzyme production compared to the starting point which enables high-yield production of highly purified recombinant enzyme. The distribution of the enzymatic reaction products demonstrates that after 24 h of incubation, the main product (57%) has a degree of polymerization of 3 (DP3). The MBP-fused wild-type enzyme shows increased activity compared to unaltered wild-type enzyme. The evolved endoinulinase mutant variants exhibit increased solubility and activity compared to wild-type [Afriat-Jurnou 2018]; Y128H (site-directed mutagenesis, the mutation Y128H is in close proximity to the active site, it leads to modified enzyme catalytic activity with increased kcat and kcat/KM compared to untagged wild-type enzyme, while the activity of MBP-tagged wild-type enzyme is higher) [Afriat-Jurnou 2018]; Y128H/A316T/E344K/T504M (site-directed mutagenesis, the mutant shows reduced activity compared to wild-type enzyme and MBP-fused wild-type enzyme) [Afriat-Jurnou 2018]; Y128H/E344K/T504M (site-directed mutagenesis, the mutation E344K is located on the enzyme protein surface, mutation Y128H is in close proximity to the active site. The mutant shows reduced activity compared to wild-type enzyme and MBP-fused wild-type enzyme) [Afriat-Jurnou 2018]
Subunits in Talaromyces purpureogenus: monomer (1 * 64000, SDS-PAGE) [Onodera 1988]; three-dimensional enzyme structure modeling [Chikkerur 2018]
Molecular weight in Talaromyces purpureogenus: 64000 Da (gel filtration) [Onodera 1988]; 55500 Da (sequence analysis) [Chi 2009]
pH optimum in Talaromyces purpureogenus: 5.1 [Onodera 1988]; 5.4 (assay at) [Afriat-Jurnou 2018]
pH range in Talaromyces purpureogenus: 4.3-6.5 (pH 4.3: about 40% of maximal activity at pH 4.3 and at pH 6.5) [Onodera 1988]
Temperature optimum in Talaromyces purpureogenus: 55 °C (recombinant wild-type and mutant enzymes) [Afriat-Jurnou 2018]
pH stability in Talaromyces purpureogenus: 5-7.5 (4°C, 24 h, stable) [Onodera 1988]
Thermal stability in Talaromyces purpureogenus: 55 °C (pH 5.1, 10 min, stable up to) [Onodera 1988]
Cloning in Talaromyces purpureogenus: DNA and amino acid sequence determination and analysis, recombinant expression of MBP-tagged enzyme in Escherichia coli strain BL21 [Afriat-Jurnou 2018]
Purification in Talaromyces purpureogenus: recombinant MBP-tagged enzyme from Escherichia coli strain BL21 by amylose affinity chromatography, and gel filtration [Afriat-Jurnou 2018]
Application in Talaromyces purpureogenus: synthesis (endoinulinases are an industrial tool critical for the production of inulooligosaccharides (IOS)) [Afriat-Jurnou 2018]; food industry (the enzyme endo-inulinase hydrolyzes inulin to short chain fructooligosaccharides (FOS) that are potential prebiotics with many health promoting benefits. Production of FOS by endo-inulinase is a single step process that yields high quality FOS and excludes any further purification steps) [Chikkerur 2018]; nutrition (the enzyme endo-inulinase hydrolyzes inulin to short chain fructooligosaccharides (FOS) that are potential prebiotics with many health promoting benefits. Production of FOS by endo-inulinase is a single step process that yields high quality FOS and excludes any further purification steps) [Chikkerur 2018]
Names used in Talaromyces purpureogenus: endoinulinase [Chi 2009, Afriat-Jurnou 2018]; beta-2,1-D-fructan fructanohydrolase [Afriat-Jurnou 2018]; endo-inulinase [Afriat-Jurnou 2018, Chikkerur 2018]

Protein in Kluyveromyces marxianus: var. bulgaricus [Kushi 2000]; studied in [Singh 2008]; CDBBL 278 [Tovar-Castro 2008]; INU1 (P28999) (strains ATCC 16045, ATCC 52466, NRRL Y-7571, S120, YS-1, A1 and A2) [Chi 2009]
Substrates and products in Kluyveromyces marxianus: inulin + H2O -> beta-D-fructose + inulobiose + fructooligosaccharides [Kushi 2000]; raffinose + H2O -> D-fructose + D-galactopyranosyl-(1-6)-D-glucopyranoside [Kushi 2000]; sucrose + H2O -> beta-D-fructose + D-glucose [Kushi 2000]; inulin + H2O -> ? (raw inulin from Asparagus officinalis) [Singh 2008]; inulin + H2O -> ? (37°C, 15 min, pH 4.5) [Tovar-Castro 2008]; inulin + H2O -> ? [Chi 2009]
Metals and ions in Kluyveromyces marxianus: Co2+ (2 mM significantly increases inulinase activity to nearly 110%) [Singh 2008]; Mg2+ (2 mM significantly increases inulinase activity to nearly 114%) [Singh 2008]; Mn2+ (2 mM significantly increases inulinase activity to nearly 125%) [Singh 2008]
Activators (+) in Kluyveromyces marxianus: inulin (with raw inulin in bioreactor, progressive increase in inulinase production with increase in inulin concentration up to 4.0% with a maximum inulinase activity of 50.2 IU/ml) [Singh 2008]; inulinase yield in bioreactor is almost 6times higher than basal medium used in shake flask. Tween-60 has no significant effect. Inoculum of 12 h old yeast culture is optimum for inulinase activity (36.9 IU/ml). 5% of 12 h old culture is optimum for the production of inulinase in the medium. Progressive increase in inulinase activity up to 37.0 IU/ml as the agitation speed is increased to 150 rpm. Maximum production of inulinase (40.2 IU/ml) after 60 h of incubation [Singh 2008]; Sodium dodecyl sulfate (0.001% is most effective for the inulinase activity (36.9 IU/ml)) [Singh 2008]; maximum inulinase production (55.4 U/ml) by strain YS-1 is obtained at an agitation rate of 200 rpm and aeration of 0.75 volume/volume per minute in a stirred tank reactor (1.5 l) with a fermentation time of 60 h or inulinase activity of 50.2 U/ml is obtained from the same yeast strain under agitation (200 rpm) and aeration (0.75 volume/volume per minute) at 30°C after 60 h of fermentation in 1.5 l of fermentor when raw inulin (4.0%) from root tubers of Asparagus officinalis is used as the production medium. When strain NRRL Y-7571 is grown in the culture containing sugarcane bagasse as support and carbon source and corn steep liquor as nitrogen supplement, the extracellular inulinase concentration reaches 391.9 U/g of dry fermented bagasse. The use of soybean bran decreases the time to reach the maximum activity from 96 to 24 h and the maximum productivity achieved strain NRRL Y-7571 is 8.87 U/gds per h [Chi 2009]
Inhibitors (-) in Kluyveromyces marxianus: Brij-35 [Singh 2008]; Cu2+ (inhibitory on inulinase synthesis) [Singh 2008]; Fe3+ (inhibitory on inulinase synthesis) [Singh 2008]; inulin (beyond 4% concentration, inulinase yield declines gradually, which may be attributed to the catabolic repression caused by higher inulin concentration) [Singh 2008]; enzyme activity decreases subsequently and reaches to 28.2 IU/mL at pH 7.5. At pH 4.0, the enzyme activity is very low (21.8 IU/ml). At 40°C, enzyme activity decreases to 21.1 IU/ml [Singh 2008]; Sodium dodecyl sulfate (beyond 0.002% it is inhibitory) [Singh 2008]; Triton X-100 [Singh 2008]; Tween-20 [Singh 2008]; Tween-80 [Singh 2008]; Zn2+ (inhibitory on inulinase synthesis) [Singh 2008]
KM in Kluyveromyces marxianus: 4.58 mg/ml, for sucrose [Kushi 2000]; 7.41 mg/ml, for raffinose [Kushi 2000]; 86.9 mg/ml, for inulin [Kushi 2000]
Specific activity in Kluyveromyces marxianus: 0.0107 µmol/min/mg (60% of nitrogen source for yeast is supplemented as urea) [Tovar-Castro 2008]; 0.0692 µmol/min/mg (40% of nitrogen source for yeast is supplemented as urea) [Tovar-Castro 2008]; 0.2031 µmol/min/mg (nitrogen source for yeast is ammonium sulfate) [Tovar-Castro 2008]; 0.2416 µmol/min/mg (37°C, 15 min, pH 4,5, 20% of nitrogen source for yeast is supplemented as urea) [Tovar-Castro 2008]
Localisation in Kluyveromyces marxianus: extracellular [Kushi 2000, Tovar-Castro 2008]
Molecular weight in Kluyveromyces marxianus: 57000 Da (SDS-PAGE) [Kushi 2000]; 77000 Da (gel filtration on Superose column) [Kushi 2000]; 58800 Da (sequence analysis) [Chi 2009]
pH optimum in Kluyveromyces marxianus: 4.7 (for sucrose) [Kushi 2000]; 6.5 [Singh 2008]; 4.5 (37°C) [Tovar-Castro 2008]
Temperature optimum in Kluyveromyces marxianus: 55 °C [Kushi 2000]; 30 °C [Singh 2008]; 37 °C (pH 4.5) [Tovar-Castro 2008]; 50 °C [Chi 2009]
Purification in Kluyveromyces marxianus: by DEAE-Trisacryl Plus column and Superose column [Kushi 2000]
Application in Kluyveromyces marxianus: industry (higher inulinase activity from Kluyveromyces marxianus YS-1 is achieved by root powder extract of Asparagus officinalis. This plant material can be opted as a cheap inulin source for the production of inulinase) [Singh 2008]; industry (yeasts can produce more inulinase than bacteria) [Chi 2009]
Names used in Kluyveromyces marxianus: beta-D-fructan fructanohydrolase [Singh 2008]; Insulinase [Tovar-Castro 2008]; endoinulinase [Chi 2009]

Protein in Aspergillus fumigatus: MTCC No. 3009 [Gill 2006]; studied in [Chen 2014]; i.e. Aspergillus fumigatus [Rawat 2015]; A0A0J5SN51 (i.e. Neosartorya fumigatus) [Chikkerur 2018]
Natural substrates and products in Aspergillus fumigatus: the strain produces a mixture of endo- and exo-inulinases liberating oligosaccharides (1-kestose and 1-nystose) along with fructose [Rawat 2015]; endo-inulinase hydrolyzes inulin to short chain fructooligosaccharides (FOS) [Chikkerur 2018]
Substrates and products in Aspergillus fumigatus: inulin + H2O -> D-fructose + fructo-oligosaccharides [Gill 2006]; inulin + H2O -> ? [Chen 2014]
Inhibitors (-) in Aspergillus fumigatus: Ag+ (1 mM, no resiudal activity) [Chen 2014]; Cu2+ (1 mM, 18% resiudal activity) [Chen 2014]; EDTA (1 mM, 6.7% resiudal activity) [Chen 2014]; sodium dodecylsulfate (40 mM, no resiudal activity) [Chen 2014]
KM in Aspergillus fumigatus: 2.18 mM for inulin (pH 6.0, 55°C) [Chen 2014]
Specific activity in Aspergillus fumigatus: 23 µmol/min/mg (2.5 mM inulin, 50 mM sodium acetate buffer, pH 5.5, 60°C, 1 h) [Gill 2006]; 1520 µmol/min/mg (pH 6.0, 55°C) [Chen 2014]
Function in Aspergillus fumigatus: screening of diverse fungal strains for exo- and endoinulinase and sucrase activities on different substrate sources, overview. Aspergillus funigatus strain GNCC 1351 has endo- and exoinulinase activities [Rawat 2015]; evolution (the enzyme belongs to the glycoside hydrolase family 32, GH32) [Chikkerur 2018]; in silico evaluation and identification of fungi capable of producing endo-inulinase enzyme, overview. The enzyme endo-inulinase hydrolyzes inulin to short chain fructooligosaccharides (FOS). Molecular docking, and molecular dynamic simulation analyses, structure homology modeling [Chikkerur 2018]
Localisation in Aspergillus fumigatus: extracellular [Gill 2006, Rawat 2015, Chikkerur 2018]; intracellular [Rawat 2015]
Subunits in Aspergillus fumigatus: x * 55000, SDS-PAGE [Chen 2014]; three-dimensional enzyme structure modeling [Chikkerur 2018]
Molecular weight in Aspergillus fumigatus: 66000 Da (isoform II) [Gill 2006]; 200000 Da (isoform I) [Gill 2006]; 55000 Da (x * 55000, SDS-PAGE) [Chen 2014]
pH optimum in Aspergillus fumigatus: 6 [Chen 2014, Rawat 2015]
Temperature optimum in Aspergillus fumigatus: 60 °C [Gill 2006, Rawat 2015]; 55 °C [Chen 2014]
Thermal stability in Aspergillus fumigatus: presence of inulin decreases thermostability [Gill 2006]; 60 °C (crude enzyme, 69.6% of original activity after 72 h) [Gill 2006]; 60 °C (purified isoenzyme I, 20% of original activity after 2 h in presence of inulin) [Gill 2006]; 60 °C (purified isoenzyme I, 40% of original activity after 72 h) [Gill 2006]; 60 °C (purified isoenzyme II, 34.4% of original activity after 72 h) [Gill 2006]; 60 °C (purified isoenzyme II, 76.6% of original activity after 2 h in presence of inulin) [Gill 2006]; 70 °C (isoenzyme II more stable than isoenzyme I) [Gill 2006]; 65 °C (90 min, stable up to) [Rawat 2015]
Cloning in Aspergillus fumigatus: expression in Pichia pastoris [Chen 2014]
Purification in Aspergillus fumigatus: ammonium sulfate precipitation [Gill 2006]; recombinant protein [Chen 2014]
Application in Aspergillus fumigatus: synthesis (immobilization of endoinulinase results in higher stability than the free endoinulinase under various temperature levels. A residual activity of 81.2% can be still obtained after ten reaction cycles) [Chen 2014]; food industry (the enzyme endo-inulinase hydrolyzes inulin to short chain fructooligosaccharides (FOS) that are potential prebiotics with many health promoting benefits. Production of FOS by endo-inulinase is a single step process that yields high quality FOS and excludes any further purification steps) [Chikkerur 2018]; nutrition (the enzyme endo-inulinase hydrolyzes inulin to short chain fructooligosaccharides (FOS) that are potential prebiotics with many health promoting benefits. Production of FOS by endo-inulinase is a single step process that yields high quality FOS and excludes any further purification steps) [Chikkerur 2018]
Names used in Aspergillus fumigatus: 2,1-beta-D-fructanfructanohydrolase [Rawat 2015]; endoinulinase [Rawat 2015]; endo-inulinase [Chikkerur 2018]; Inu2 [Chikkerur 2018]

Protein in Meyerozyma guilliermondii: PGUG_02777 (A5DHM6) [Zhang 2009a, Guo 2009, Yu 2009]; studied in [Zhang 2009b]
Substrates and products in Meyerozyma guilliermondii: inulin + H2O -> monosaccharide + disaccharide + oligosaccharide (hydrolysis with the crude recombinant inulinase) [Zhang 2009a]; inulin + H2O -> ? [Guo 2009]
Metals and ions in Meyerozyma guilliermondii: Ca2+ 1 mM, 35% activation [Zhang 2009b]; Co2+ 1 mM, 20% activation [Zhang 2009b]; Cu2+ 1 mM, 30% activation [Zhang 2009b]; Fe2+ 1 mM, 35% activation [Zhang 2009b]; Fe3+ 1 mM, 20% activation [Zhang 2009b]; K+ 1 mM, 35% activation [Zhang 2009b]; Li+ 1 mM, 35% activation [Zhang 2009b]; Mn2+ 1 mM, 35% activation [Zhang 2009b]; Na+ 1 mM, 35% activation [Zhang 2009b]; Zn2+ 1 mM, 40% activation [Zhang 2009b]
Inhibitors (-) in Meyerozyma guilliermondii: glucose represses inulinase production [Guo 2009]; Ag+ 1 mM, 20% residual activity [Zhang 2009b]; Hg2+ 1 mM, 25% residual activity [Zhang 2009b]; Mg2+ 1 mM, 80% residual activity [Zhang 2009b]
Variants in Meyerozyma guilliermondii: mutants M-30 (115.0 U/ml) and M-31 (52.6 U/ml) show improved inulinase production compared to the wild-type. Initial moisture, inoculum, amount ratio of wheat bran to rice bran, temperature, pH for the maximum inulinase production by the mutant M-30 is 60.5%, 2.5%, 0.42, 30°C and 6.50, respectively. Under the optimized conditions, 455.9 U/grams of dry substrate (gds) of inulinase activity is reached in the solid state fermentation culture of the mutant. Glucose repression on the inulinase production by the mutant M-30 is relieved in some degree compared to that in its parent strain when the added glucose concentrations in the media are higher than 2.0% [Guo 2009]; isolation of mutant M-30 with enhanced inulinase production, mutant is stable after cultivation for 20 generations. Inulin, yeast extract, NaCl, temperature, pH for maximum inulinase production by the mutant M-30 are 20.0 g/l, 5.0 g/l, 20.0 g/l, at 28°C and pH 6.5, respectively. Under the optimized conditions, 127.7 U/ml of inulinase activity is reached in the liquid culture [Yu 2009]
Subunits in Meyerozyma guilliermondii: x * 57600, SDS-PAGE [Zhang 2009b]
Molecular weight in Meyerozyma guilliermondii: 60000 Da (Western blot analysis, His-tagged fusion protein of the recombinant inulinase) [Zhang 2009a]; 57600 x * 57600, SDS-PAGE [Zhang 2009b]
Temperature optimum in Meyerozyma guilliermondii: 60 [Zhang 2009b]
pH stability in Meyerozyma guilliermondii: 6 7 [Zhang 2009b]
Cloning in Meyerozyma guilliermondii: inulinase gene without the signal sequence subcloned into pPICZaA expression vector and expressed in Pichia pastoris X-33 [Zhang 2009a]; wild-type and mutant M-30 PCR products ligated into pGEM-T easy vector and transformed into the competent cells of Escherichia coli JM109 [Guo 2009]; expression in Pichia pastoris [Zhang 2009b]
Purification in Meyerozyma guilliermondii: wild-type and mutant M-30 [Guo 2009]; recombinant enzyme [Zhang 2009b]
Application in Meyerozyma guilliermondii: inulinase from Pichia guilliermondii strain 1 is closely related to that from Kluyveromyces marxianus [Zhang 2009a]; industry (inulinase activity (115.0 U/ml) in liquid production medium by the mutant M-30 is the highest reported so far. Inulinase produced by the mutant M-30 of the marine yeast strain has potentially for use in biotechnological fields) [Guo 2009]; synthesis isolation of mutant M-30 with enhanced inulinase production, mutant is stable after cultivation for 20 generations. Inulin, yeast extract, NaCl, temperature, pH for maximum inulinase production by the mutant M-30 are 20.0 g/l, 5.0 g/l, 20.0 g/l, at 28°C and pH 6.5, respectively. Under the optimized conditions, 127.7 U/ml of inulinase activity is reached in the liquid culture [Yu 2009]; synthesis high-level expression in Pichia pastoris leads to production of enzyme at 286.8 U/ml and 8873 U/mg [Zhang 2009b]
Temperature Stability [°C] in Meyerozyma guilliermondii: 60 stable up to, rapid inactivation above [Zhang 2009b]
pH Optimum in Meyerozyma guilliermondii: 6 [Zhang 2009b]

Protein in Penicillium sp.: TN-88 [Nakamura 1997]; studied in [Chi 2009]
Substrates and products in Penicillium sp.: inulin + H2O -> oligofructosides (product: inulotriose and inulotetraose are liberated as the main products after 24 h, prolonged reaction yields inulotriose as the main product) [Nakamura 1997]; no activity with levan [Nakamura 1997]; no activity with sucrose [Nakamura 1997]; no activity with raffinose [Nakamura 1997]; inulin + H2O -> ? [Chi 2009]
Metals and ions in Penicillium sp.: Mn2+ (stimulates) [Nakamura 1997]
Activators (+) in Penicillium sp.: high endoinulinase productivity of 9.9 U/ml when grown in a liquid medium containing inulin as the carbon source at 30°C for 4 days [Chi 2009]
Inhibitors (-) in Penicillium sp.: Ag+ [Nakamura 1997]; carbodiimide [Nakamura 1997]; EDTA [Nakamura 1997]; Fe3+ [Nakamura 1997]; Hg2+ [Nakamura 1997]; N-bromosuccinimide [Nakamura 1997]; PCMB [Nakamura 1997]; Ag2+ [Chi 2009]; Cu2+ [Chi 2009]
KM in Penicillium sp.: 0.2 mM for inulin (at 40°C, pH 5.0) [Nakamura 1997]; 0.2 mM for inulin [Chi 2009]
Specific activity in Penicillium sp.: 105 µmol/min/mg [Nakamura 1997]
Post-translational modification in Penicillium sp.: glycoprotein (contains 1.4% carbohydrate) [Nakamura 1997]
Molecular weight in Penicillium sp.: 68000 Da [Chi 2009]
pH optimum in Penicillium sp.: 5.2 [Nakamura 1997, Chi 2009]
Temperature optimum in Penicillium sp.: 50 °C [Chi 2009]
pH stability in Penicillium sp.: 5-7 (24 h, stable) [Nakamura 1997]
Thermal stability in Penicillium sp.: 40 °C (30 min, stable) [Nakamura 1997]; 60 °C (30 min, complete inactivation) [Nakamura 1997]
Names used in Penicillium sp.: endoinulinase [Chi 2009]

Protein in Arthrobacter sp.: studied in [Kang 1998]; Q9RBA5 [Chi 2009]
Substrates and products in Arthrobacter sp.: inulin + H2O -> oligofructosides (product: mainly inulotriose, inulotetraose and inulopentaose) [Kang 1998]; inulin + H2O -> ? [Chi 2009]
Inhibitors (-) in Arthrobacter sp.: EDTA (1 mM, 41% inactivation) [Kang 1998]; Fe3+ (1 mM, 15% inactivation) [Kang 1998]; Hg2+ (1 mM, 33% inactivation) [Kang 1998]; L-Cys (1 mM, 6% inactivation) [Kang 1998]
KM in Arthrobacter sp.: 1.7 mM for inulin [Kang 1998]
Specific activity in Arthrobacter sp.: 53 µmol/min/mg [Kang 1998]
Localisation in Arthrobacter sp.: extracellular [Kang 1998]
Subunits in Arthrobacter sp.: x * 75000, SDS-PAGE [Kang 1998]
Molecular weight in Arthrobacter sp.: 75000 Da (x * 75000, SDS-PAGE) [Kang 1998]; 75000 Da [Chi 2009]; 87900 Da (sequence analysis) [Chi 2009]
pH optimum in Arthrobacter sp.: 7.5 [Kang 1998, Chi 2009]
pH range in Arthrobacter sp.: 5-10 (pH 5.0: about 55% of maximal activity, pH 10.0: about 40% of maximal activity) [Kang 1998]
Temperature optimum in Arthrobacter sp.: 50 °C [Kang 1998, Chi 2009]
Temperature range in Arthrobacter sp.: 30-50 °C (30°C: about 45% of maximal activity, 50°C: optimum, no activity at 60°C) [Kang 1998]
pH stability in Arthrobacter sp.: 4 (4°C, 24 h, complete loss of activity) [Kang 1998]; 5 (4°C, 24 h, about 10% loss of activity) [Kang 1998]; 6-10.5 (4°C, 24 h, stable) [Kang 1998]
Thermal stability in Arthrobacter sp.: 30 °C (pH 7.5, 10 min, stable) [Kang 1998]; 40 °C (pH 7.5, 10 min, about 10% loss of activity) [Kang 1998]; 50 °C (pH 7.5, 10 min, about 60% loss of activity) [Kang 1998]; 60 °C (pH 7.5, 10 min, complete inactivation) [Kang 1998]
Names used in Arthrobacter sp.: endoinulinase [Chi 2009]

Protein in Xanthomonas phaseoli pv. phaseoli: mutant strain Xcp KM 24 [Naidoo 2015]
Substrates and products in Xanthomonas phaseoli pv. phaseoli: inulin + H2O -> 1,1,1-kestopentaose + 1-kestose (thin layer chromatography analysis of reaction products formed during hydrolysis of inulin by purified endoinulinase) [Naidoo 2015]
KM in Xanthomonas phaseoli pv. phaseoli: Lineweaver-Burk plot shows that the apparent Km and vmax values of the enzyme Xcp KM 24 when using inulin as a substrate are 1.15 mg/ml and 0.00015 mM/min, respectively, pH 6.0, 50°C [Naidoo 2015]
kcat in Xanthomonas phaseoli pv. phaseoli: 0.0024 s-1 for inulin (enzyme Xcp KM 24, pH 6.0, 50°C) [Naidoo 2015]
Specific activity in Xanthomonas phaseoli pv. phaseoli: 174.74 µmol/min/mg (purified enzyme Xcp KM 24, pH 6.0, 50°C) [Naidoo 2015]
Localisation in Xanthomonas phaseoli pv. phaseoli: extracellular [Naidoo 2015]
Subunits in Xanthomonas phaseoli pv. phaseoli: x * 55000, SDS-PAGE [Naidoo 2015]
pH optimum in Xanthomonas phaseoli pv. phaseoli: 6 (enzyme Xcp KM 24) [Naidoo 2015]
pH range in Xanthomonas phaseoli pv. phaseoli: 4-9 (about 20% of maximal activity at pH 4.0 and pH 9.0, 30% at pH 8.0, maximal activity at pH 6.0) [Naidoo 2015]
Temperature optimum in Xanthomonas phaseoli pv. phaseoli: 50 °C (enzyme Xcp KM 24) [Naidoo 2015]
Temperature range in Xanthomonas phaseoli pv. phaseoli: 30-80 °C (50% of maximal activity at 30°C and 55°C, 30% at 70°C, about 5% at 80°C, inactivation at 90°C) [Naidoo 2015]
pH stability in Xanthomonas phaseoli pv. phaseoli: 4 (purified enzyme Xcp KM 24, 40% activity remaining after 30 min, 30% after 120 min, and 25% after 180 min) [Naidoo 2015]; 5 (purified enzyme Xcp KM 24, 15% activity remaining after 30 min, below 10% after 120 min, and inactivation after 180 min) [Naidoo 2015]; 6 (purified enzyme Xcp KM 24, 85% activity remaining after 30 min, 50% after 120 min, and 35% after 180 min) [Naidoo 2015]; 7 (purified enzyme Xcp KM 24, 80% activity remaining after 30 min, 70% after 120 min, and 25% after 180 min) [Naidoo 2015]; 8 (purified enzyme Xcp KM 24, 90% activity remaining after 30 in, 60% after 120 min, and 25% after 180 min) [Naidoo 2015]; 9 (purified enzyme Xcp KM 24, 80% activity remaining after 30 min, 40% after 120 min, and 25% after 180 min) [Naidoo 2015]
Thermal stability in Xanthomonas phaseoli pv. phaseoli: 50 °C (purified enzyme Xcp KM 24, 90% activity remaining after 30 min, 45% after 120 min, inactivation after 180 min) [Naidoo 2015]; 60 °C (purified enzyme Xcp KM 24, 60% activity remaining after 30 min, 15% after 120 min, inactivation after 180 min) [Naidoo 2015]; 70 °C (purified enzyme Xcp KM 24, 30 min, 35% activity remaining, inactivation after 90 min) [Naidoo 2015]; 80 °C (purified enzyme Xcp KM 24, inactivation within 25 min) [Naidoo 2015]; 90 °C (purified enzyme Xcp KM 24, inactivation within 10 min) [Naidoo 2015]
Purification in Xanthomonas phaseoli pv. phaseoli: enzyme Xcp KM 24 to homogeneity 1.74fold by ammonium sulfate fractionation and gel filtration [Naidoo 2015]
Names used in Xanthomonas phaseoli pv. phaseoli: endoinulinase [Naidoo 2015]; Xcp KM 24 [Naidoo 2015]

References:
[Nakamura 1997] Nakamura, T.; Shitara, A.; Matsulda, S.; Matsuo, T.; Suiko, M.; Ohta, K. Production, purification and properties of an endoinulinase of Penicillium sp. TN-88 that liberates inulotriose (1997), J. Ferment. Bioeng., 84, 313-318.
[Onodera 1988] Onodera, S.; Shiomi, N. Purification and substrate specificity of endo-type inulinase from Penicillium purpurogenum (1988), Agric. Biol. Chem., 52, 2569-2576.
[Kang 1998] Kang, S.I.; Chang, Y.J.; Oh, S.J.; Kim, S.I. Purification and properties of an endo-inulinase from an Arthrobacter sp. (1998), Biotechnol. Lett., 20, 983-986.
[Kushi 2000] Kushi, R.T.; Monti, R.; Contiero, J. Production, purification and characterization of an extracellular inulinase from Kluyveromyces marxianus var. bulgaricus (2000), J. Ind. Microbiol. Biotechnol., 25, 63-69.
[Gill 2006] Gill, P.K.; Manhas, R.K.; Singh, P. Comparative analysis of thermostability of extracellular inulinase activity from Aspergillus fumigatus with commercially available (Novozyme) inulinase (2006), Biores. Technol., 97, 355-358.
[Singh 2008] Singh, R.S.; Bhermi, H.K. Production of extracellular exoinulinase from Kluyveromyces marxianus YS-1 using root tubers of Asparagus officinalis (2008), Biores. Technol., 99, 7418-7423.
[Zhang 2009a] Zhang, T.; Gong, F.; Chi, Z.; Liu, G.; Chi, Z.; Sheng, J.; Li, J.; Wang, X. Cloning and characterization of the inulinase gene from a marine yeast Pichia guilliermondii and its expression in Pichia pastoris (2009), Antonie van Leeuwenhoek, 95, 13-22.
[Tovar-Castro 2008] Tovar-Castro, L.; Garcia-Garibay, M.; Saucedo-Castaneda, G. Lactase production by solid-state cultivation of Kluyveromyces marxianus CDBBL 278 on an inert support: effect of inoculum, buffer, and nitrogen source (2008), Appl. Biochem. Biotechnol., 151, 610-617.
[Chi 2009] Chi, Z.; Chi, Z.; Zhang, T.; Liu, G.; Yue, L. Inulinase-expressing microorganisms and applications of inulinases (2009), Appl. Microbiol. Biotechnol., 82, 211-220.
[Guo 2009] Guo, N.; Gong, F.; Chi, Z.; Sheng, J.; Li, J. Enhanced inulinase production in solid state fermentation by a mutant of the marine yeast Pichia guilliermondii using surface response methodology and inulin hydrolysis (2009), J. Ind. Microbiol. Biotechnol., 36, 499-507.
[Yu 2009] Yu, X.; Guo, N.; Chi, Z.; Gong, F.; Sheng, J.; Chi, Z. Inulinase overproduction by a mutant of the marine yeast Pichia guilliermondii using surface response methodology and inulin hydrolysis (2009), Biochem. Eng. J., 43, 266-271.
[Zhang 2009b] Zhang, T.; Gong, F.; Peng, Y.; Chi, Z. Optimization for high-level expression of the Pichia guilliermondii recombinant inulinase in Pichia pastoris and characterization of the recombinant inulinase (2009), Process Biochem., 44, 1335-1339.
[Chen 2014] Chen, M.; Lei, X.; Chen, C.; Zhang, S.; Xie, J.; Wei, D. Cloning, overexpression, and characterization of a highly active endoinulinase gene from Aspergillus fumigatus Cl1 for production of inulo-oligosaccharides (2014), Appl. Biochem. Biotechnol., 175, 1153-1167.
[Rawat 2015] Rawat, H.; Ganaie, M.; Kango, N. Production of inulinase, fructosyltransferase and sucrase from fungi on low-value inulin-rich substrates and their use in generation of fructose and fructo-oligosaccharides (2015), Antonie Van Leeuwenhoek, 107, 799-811 .
[Afriat-Jurnou 2018] Afriat-Jurnou, L.; Cohen, R.; Paluy, I.; Ben-Adiva, R.; Yadid, I. Directed evolution of an endoinulinase from Talaromyces purpureogenus toward efficient production of inulooligosaccharides (2018), Biotechnol. Prog., 34, 868-877 .
[Naidoo 2015] Naidoo, K.; Kumar, A.; Sharma, V.; Permaul, K.; Singh, S. Purification and characterization of an endoinulinase from Xanthomonas campestris pv. phaseoli KM 24 mutant (2015), Food Technol. Biotechnol., 53, 146-153 .
[Chikkerur 2018] Chikkerur, J.; Samanta, A.K.; Dhali, A.; Kolte, A.P.; Roy, S.; Maria, P. In silico evaluation and identification of fungi capable of producing endo-inulinase enzyme (2018), PLoS ONE, 13, e0200607 .